Plant Extracts (part 12 of 21)
Homo sapiens, Comparative Toxicogenomics Database, MeSH D010936

- [Resveratrol co-treated with Plant Extracts] inhibits the reaction [[Dietary Fats co-treated with Dietary Carbohydrates] results in decreased activity of NFE2L2 protein] (PMID 21289251)
- U 0126 inhibits the reaction [Plant Extracts results in increased activity of NFE2L2 protein] (PMID 24646717)
- U 0126 inhibits the reaction [[Plant Extracts results in increased activity of NFE2L2 protein] which results in increased expression of NQO1 mRNA] (PMID 24646717)
- [Plant Extracts co-treated with Resveratrol] results in increased expression of NFE2L3 mRNA (PMID 23557933)
- [Plant Extracts co-treated with Resveratrol] results in decreased expression of NFE4 mRNA (PMID 23557933)
- [Plant Extracts co-treated with Resveratrol] results in increased expression of NFKB1 mRNA (PMID 23557933)
- Plant Extracts inhibits the reaction [Oxygen deficiency affects the localization of NFKB1 protein] (PMID 23452621)
- [Plant Extracts co-treated with Resveratrol] results in decreased expression of NFKBIA mRNA (PMID 23557933)
- Plant Extracts inhibits the reaction [Hydrogen Peroxide results in increased degradation of NFKBIA protein] (PMID 25305479)
- Plant Extracts inhibits the reaction [Oxygen deficiency results in increased expression of NFKBIA mRNA] (PMID 23452621)
- Plant Extracts inhibits the reaction [Oxygen deficiency results in increased phosphorylation of NFKBIA protein] (PMID 23452621)
- Plant Extracts inhibits the reaction [[Tetradecanoylphorbol Acetate co-treated with Calcimycin] results in increased degradation of NFKBIA protein] (PMID 19665545)
- [Plant Extracts co-treated with Resveratrol] results in increased expression of NFU1 mRNA (PMID 23557933)
- [Plant Extracts co-treated with Resveratrol] results in increased expression of NFXL1 mRNA (PMID 23557933)
- [Plant Extracts co-treated with Resveratrol] results in decreased expression of NFYC mRNA (PMID 23557933)
- [Plant Extracts co-treated with Resveratrol] results in increased expression of NGLY1 mRNA (PMID 23557933)
- [Plant Extracts co-treated with Resveratrol] results in increased expression of NGRN mRNA (PMID 23557933)
- [Plant Extracts co-treated with Resveratrol] results in decreased expression of NHERF4 mRNA (PMID 23557933)
- [Plant Extracts co-treated with Resveratrol] results in increased expression of NHLRC3 mRNA (PMID 23557933)
- [Plant Extracts co-treated with Resveratrol] results in increased expression of NHP2 mRNA (PMID 23557933)
- [Plant Extracts co-treated with Resveratrol] results in decreased expression of NHSL3 mRNA (PMID 23557933)
- [Plant Extracts co-treated with Resveratrol] results in increased expression of NIF3L1 mRNA (PMID 23557933)
- [Plant Extracts co-treated with Resveratrol] results in increased expression of NIFK mRNA (PMID 23557933)
- [Plant Extracts co-treated with Resveratrol] results in increased expression of NIN mRNA (PMID 23557933)
- [Plant Extracts co-treated with Resveratrol] results in decreased expression of NINJ2 mRNA (PMID 23557933)
- [Plant Extracts co-treated with Resveratrol] results in increased expression of NIP7 mRNA (PMID 23557933)
- [Plant Extracts co-treated with Resveratrol] results in increased expression of NIPA2 mRNA (PMID 23557933)
- [Plant Extracts co-treated with Resveratrol] results in increased expression of NIPAL3 mRNA (PMID 23557933)
- [Plant Extracts co-treated with Resveratrol] results in decreased expression of NIPSNAP1 mRNA (PMID 23557933)
- [Plant Extracts co-treated with Resveratrol] results in decreased expression of NKAIN1 mRNA (PMID 23557933)
- [Plant Extracts co-treated with Resveratrol] results in increased expression of NKAPD1 mRNA (PMID 23557933)
- [Plant Extracts co-treated with Resveratrol] results in decreased expression of NKD1 mRNA (PMID 23557933)
- [Plant Extracts co-treated with Resveratrol] results in increased expression of NKTR mRNA (PMID 23557933)
- [Plant Extracts co-treated with Resveratrol] results in decreased expression of NKX2-1 mRNA (PMID 23557933)
- [Plant Extracts co-treated with Resveratrol] results in decreased expression of NKX2-5 mRNA (PMID 23557933)
- [Plant Extracts co-treated with Resveratrol] results in decreased expression of NKX6-1 mRNA (PMID 23557933)
- [Plant Extracts co-treated with Resveratrol] results in increased expression of NLN mRNA (PMID 23557933)
- Plant Extracts inhibits the reaction [Oxygen deficiency results in increased expression of NLRP12 mRNA] (PMID 23452621)
- [Plant Extracts co-treated with Resveratrol] results in decreased expression of NLRP13 mRNA (PMID 23557933)
- [Plant Extracts co-treated with Resveratrol] results in decreased expression of NLRP7 mRNA (PMID 23557933)
- [Plant Extracts co-treated with Resveratrol] results in decreased expression of NMBR mRNA (PMID 23557933)
- [Plant Extracts co-treated with Resveratrol] results in increased expression of NMD3 mRNA (PMID 23557933)
- [Plant Extracts co-treated with Resveratrol] results in decreased expression of NME4 mRNA (PMID 23557933)
- [Plant Extracts co-treated with Resveratrol] results in increased expression of NME6 mRNA (PMID 23557933)
- [Plant Extracts co-treated with Resveratrol] results in increased expression of NMI mRNA (PMID 23557933)
- [Plant Extracts co-treated with Resveratrol] results in decreased expression of NNAT mRNA (PMID 23557933)
- [Plant Extracts co-treated with Resveratrol] results in increased expression of NOC3L mRNA (PMID 23557933)
- Plant Extracts inhibits the reaction [Oxygen deficiency results in increased expression of NOD1 mRNA] (PMID 23452621)
- [Plant Extracts co-treated with Resveratrol] results in decreased expression of NODAL mRNA (PMID 23557933)
- [Plant Extracts co-treated with Resveratrol] results in increased expression of NOL10 mRNA (PMID 23557933)
- [Plant Extracts co-treated with Resveratrol] results in increased expression of NOLC1 mRNA (PMID 23557933)
- [Plant Extracts co-treated with Resveratrol] results in increased expression of NOM1 mRNA (PMID 23557933)
- [Plant Extracts co-treated with Resveratrol] results in increased expression of NOP14 mRNA (PMID 23557933)
- [Plant Extracts co-treated with Resveratrol] results in increased expression of NOP2 mRNA (PMID 23557933)
- [Plant Extracts co-treated with Resveratrol] results in increased expression of NOP53 mRNA (PMID 23557933)
- [Plant Extracts co-treated with Resveratrol] results in increased expression of NOP56 mRNA (PMID 23557933)
- [Plant Extracts co-treated with Resveratrol] results in increased expression of NOP58 mRNA (PMID 23557933)
- Plant Extracts inhibits the reaction [Copper results in increased expression of NOS1 mRNA] (PMID 16962711)
- Plant Extracts inhibits the reaction [Copper results in increased expression of NOS1 protein] (PMID 16962711)
- [Plant Extracts co-treated with Resveratrol] results in decreased expression of NOS1AP mRNA (PMID 23557933)
- Plant Extracts inhibits the reaction [Copper results in increased expression of NOS2 mRNA] (PMID 16962711)
- Plant Extracts inhibits the reaction [Copper results in increased expression of NOS2 protein] (PMID 16962711)
- Plant Extracts inhibits the reaction [linsidomine results in increased expression of NOS2 protein] (PMID 23174672)
- [Plant Extracts inhibits the reaction [linsidomine results in increased expression of NOS2 protein]] which results in decreased chemical synthesis of Nitrites (PMID 23174672)
- Plant Extracts inhibits the reaction [Tetradecanoylphorbol Acetate results in increased expression of NOS2 mRNA] (PMID 20559769)
- Plant Extracts inhibits the reaction [TNF protein results in increased expression of NOS2 protein] (PMID 18841906)
- Plant Extracts promotes the reaction [Tamoxifen inhibits the reaction [Tetradecanoylphorbol Acetate results in increased expression of NOS2 mRNA]] (PMID 20559769)
- NOS3 protein results in increased susceptibility to Plant Extracts (PMID 22563892)
- Plant Extracts inhibits the reaction [Hydrogen Peroxide results in decreased expression of NOS3 protein] (PMID 22902249)
- Plant Extracts inhibits the reaction [Oxygen deficiency results in increased expression of NOS3 protein] (PMID 23452621)
- Plant Extracts inhibits the reaction [Oxygen deficiency results in increased expression of NOS3 protein modified form] (PMID 23452621)
- [Plant Extracts co-treated with Resveratrol] results in decreased expression of NOVA2 mRNA (PMID 23557933)
- [Plant Extracts co-treated with Resveratrol] results in decreased expression of NOX4 mRNA (PMID 23557933)
- Plant Extracts inhibits the reaction [Hydrogen Peroxide results in increased expression of NOX4 mRNA] (PMID 25305479)
- Plant Extracts inhibits the reaction [Hydrogen Peroxide results in increased expression of NOX4 protein] (PMID 25305479)
- [Plant Extracts co-treated with Resveratrol] results in decreased expression of NOXO1 mRNA (PMID 23557933)
- [Plant Extracts co-treated with Resveratrol] results in decreased expression of NPAP1 mRNA (PMID 23557933)
- [Plant Extracts co-treated with Resveratrol] results in decreased expression of NPAS3 mRNA (PMID 23557933)
- [Plant Extracts co-treated with Resveratrol] results in decreased expression of NPB mRNA (PMID 23557933)
- [Plant Extracts co-treated with Resveratrol] results in decreased expression of NPBWR2 mRNA (PMID 23557933)
- [Plant Extracts co-treated with Resveratrol] results in increased expression of NPC2 mRNA (PMID 23557933)
- [Plant Extracts co-treated with Resveratrol] results in decreased expression of NPDC1 mRNA (PMID 23557933)
- [Plant Extracts co-treated with Resveratrol] results in increased expression of NPEPPS mRNA (PMID 23557933)
- [Plant Extracts co-treated with Resveratrol] results in decreased expression of NPFFR1 mRNA (PMID 23557933)
- [Plant Extracts co-treated with Resveratrol] results in decreased expression of NPNT mRNA (PMID 23557933)
- [Plant Extracts co-treated with Resveratrol] results in decreased expression of NPPA mRNA (PMID 23557933)
- [Plant Extracts co-treated with Resveratrol] results in decreased expression of NPPB mRNA (PMID 23557933)
- [Plant Extracts co-treated with Resveratrol] results in decreased expression of NPR1 mRNA (PMID 23557933)
- [Plant Extracts co-treated with Resveratrol] results in decreased expression of NPTXR mRNA (PMID 23557933)
- [Plant Extracts co-treated with Resveratrol] results in decreased expression of NPW mRNA (PMID 23557933)
- [Plant Extracts co-treated with Resveratrol] results in decreased expression of NPY mRNA (PMID 23557933)
- [Plant Extracts co-treated with Resveratrol] results in decreased expression of NPY2R mRNA (PMID 23557933)
- 2-(2-amino-3-methoxyphenyl)-4H-1-benzopyran-4-one inhibits the reaction [Plant Extracts results in increased expression of NQO1 protein] (PMID 30626086)
- [Plant Extracts co-treated with Paraquat] results in increased expression of NQO1 mRNA (PMID 24141985)
- [Resveratrol co-treated with Plant Extracts] results in increased expression of NQO1 mRNA (PMID 21289251)
- [Resveratrol co-treated with Plant Extracts] results in increased expression of NQO1 protein (PMID 21289251)
- rottlerin inhibits the reaction [Plant Extracts results in increased expression of NQO1 protein] (PMID 30626086)
- SB 203580 inhibits the reaction [Plant Extracts results in increased expression of NQO1 protein] (PMID 30626086)
- [Plant Extracts co-treated with Resveratrol] results in decreased expression of NR0B2 mRNA (PMID 23557933)
- [Plant Extracts co-treated with Resveratrol] results in decreased expression of NR1I3 mRNA (PMID 23557933)
- [Plant Extracts co-treated with Resveratrol] results in decreased expression of NR2F1 mRNA (PMID 23557933)
- [Plant Extracts co-treated with Resveratrol] results in increased expression of NR3C1 mRNA (PMID 23557933)
- [Plant Extracts co-treated with Resveratrol] results in decreased expression of NR5A1 mRNA (PMID 23557933)
- [Plant Extracts co-treated with Resveratrol] results in decreased expression of NRAP mRNA (PMID 23557933)
- [Plant Extracts co-treated with Resveratrol] results in increased expression of NRAS mRNA (PMID 23557933)
- [Plant Extracts co-treated with Resveratrol] results in increased expression of NRDE2 mRNA (PMID 23557933)
- [Plant Extracts co-treated with Resveratrol] results in increased expression of NRF1 mRNA (PMID 23557933)
- [Plant Extracts co-treated with Resveratrol] results in decreased expression of NRG2 mRNA (PMID 23557933)
- [Plant Extracts co-treated with Resveratrol] results in increased expression of NRIP1 mRNA (PMID 23557933)
- [Plant Extracts co-treated with Resveratrol] results in decreased expression of NRSN2 mRNA (PMID 23557933)
- [Plant Extracts co-treated with Resveratrol] results in decreased expression of NRXN3 mRNA (PMID 23557933)
- [Plant Extracts co-treated with Resveratrol] results in increased expression of NSD3 mRNA (PMID 23557933)
- [Plant Extracts co-treated with Resveratrol] results in increased expression of NSFL1C mRNA (PMID 23557933)
- [Plant Extracts co-treated with Resveratrol] results in increased expression of NSMCE1 mRNA (PMID 23557933)
- [Plant Extracts co-treated with Resveratrol] results in increased expression of NSMCE2 mRNA (PMID 23557933)
- [Plant Extracts co-treated with Resveratrol] results in increased expression of NSMCE4A mRNA (PMID 23557933)
- [Plant Extracts co-treated with Resveratrol] results in increased expression of NSRP1 mRNA (PMID 23557933)
- [Plant Extracts co-treated with Resveratrol] results in increased expression of NSUN2 mRNA (PMID 23557933)
- [Plant Extracts co-treated with Resveratrol] results in increased expression of NSUN6 mRNA (PMID 23557933)
- [Plant Extracts co-treated with Resveratrol] results in decreased expression of NT5C1A mRNA (PMID 23557933)
- [Plant Extracts co-treated with Resveratrol] results in increased expression of NT5C2 mRNA (PMID 23557933)
- [Plant Extracts co-treated with Resveratrol] results in decreased expression of NT5DC4 mRNA (PMID 23557933)
- [Plant Extracts co-treated with Resveratrol] results in increased expression of NTAQ1 mRNA (PMID 23557933)
- [Plant Extracts co-treated with Resveratrol] results in decreased expression of NTNG1 mRNA (PMID 23557933)
- [staurosporine aglycone binds to and results in decreased activity of NTRK2 protein] inhibits the reaction [[Plant Extracts co-treated with Terpenes co-treated with ginsenoside Rg3] results in decreased susceptibility to Chlorodiphenyl (54% Chlorine)] (PMID 24394491)
- [staurosporine aglycone binds to and results in decreased activity of NTRK2 protein] results in decreased susceptibility to [Plant Extracts co-treated with Terpenes co-treated with ginsenoside Rg3] (PMID 24394491)
- [Plant Extracts co-treated with Resveratrol] results in decreased expression of NTSR2 mRNA (PMID 23557933)
- [Plant Extracts co-treated with Resveratrol] results in increased expression of NUBP1 mRNA (PMID 23557933)
- [Plant Extracts co-treated with Resveratrol] results in increased expression of NUBPL mRNA (PMID 23557933)
- [Plant Extracts co-treated with Resveratrol] results in decreased expression of NUCKS1 mRNA (PMID 23557933)
- [Plant Extracts co-treated with Resveratrol] results in increased expression of NUDC mRNA (PMID 23557933)
- [Plant Extracts co-treated with Resveratrol] results in increased expression of NUDCD2 mRNA (PMID 23557933)
- [Plant Extracts co-treated with Resveratrol] results in increased expression of NUDT13 mRNA (PMID 23557933)
- [Plant Extracts co-treated with Resveratrol] results in increased expression of NUDT21 mRNA (PMID 23557933)
- [Plant Extracts co-treated with Resveratrol] results in increased expression of NUF2 mRNA (PMID 23557933)
- [Plant Extracts co-treated with Resveratrol] results in decreased expression of NUMBL mRNA (PMID 23557933)
- [Plant Extracts co-treated with Resveratrol] results in increased expression of NUP107 mRNA (PMID 23557933)
- [Plant Extracts co-treated with Resveratrol] results in increased expression of NUP133 mRNA (PMID 23557933)
- [Plant Extracts co-treated with Resveratrol] results in increased expression of NUP155 mRNA (PMID 23557933)
- [Plant Extracts co-treated with Resveratrol] results in increased expression of NUP205 mRNA (PMID 23557933)
- [Plant Extracts co-treated with Resveratrol] results in increased expression of NUP54 mRNA (PMID 23557933)
- [Plant Extracts co-treated with Resveratrol] results in increased expression of NUP58 mRNA (PMID 23557933)
- [Plant Extracts co-treated with Resveratrol] results in increased expression of NUP93 mRNA (PMID 23557933)
- Plant Extracts affects the reaction [Lipopolysaccharides affects the expression of NUSAP1 mRNA] (PMID 28070326)
- [Plant Extracts co-treated with Resveratrol] results in decreased expression of NUTM2A mRNA (PMID 23557933)
- [Plant Extracts co-treated with Resveratrol] results in decreased expression of NUTM2D mRNA (PMID 23557933)
- [Plant Extracts co-treated with Resveratrol] results in decreased expression of NUTM2F mRNA (PMID 23557933)
- [Plant Extracts co-treated with Resveratrol] results in decreased expression of NXPE2 mRNA (PMID 23557933)
- [Plant Extracts co-treated with Resveratrol] results in decreased expression of NXPH1 mRNA (PMID 23557933)
- [Plant Extracts co-treated with Resveratrol] results in decreased expression of NXPH2 mRNA (PMID 23557933)
- [Plant Extracts co-treated with Resveratrol] results in decreased expression of NXPH3 mRNA (PMID 23557933)
- [Plant Extracts co-treated with Resveratrol] results in decreased expression of NYAP1 mRNA (PMID 23557933)
- [Plant Extracts co-treated with Resveratrol] results in decreased expression of NYAP2 mRNA (PMID 23557933)
- [Plant Extracts co-treated with Resveratrol] results in decreased expression of NYNRIN mRNA (PMID 23557933)
- [Plant Extracts co-treated with Resveratrol] results in decreased expression of NYX mRNA (PMID 23557933)
- [Plant Extracts co-treated with Resveratrol] results in increased expression of OARD1 mRNA (PMID 23557933)
- Plant Extracts affects the reaction [Lipopolysaccharides affects the expression of OAS1 mRNA] (PMID 28070326)
- [Plant Extracts co-treated with Resveratrol] results in increased expression of OAT mRNA (PMID 23557933)
- [Plant Extracts co-treated with Resveratrol] results in increased expression of OAZ2 mRNA (PMID 23557933)
- [Plant Extracts co-treated with Resveratrol] results in increased expression of OBI1 mRNA (PMID 23557933)
- [Plant Extracts co-treated with Resveratrol] results in decreased expression of OBP2A mRNA (PMID 23557933)
- [Plant Extracts co-treated with Resveratrol] results in decreased expression of OBSL1 mRNA (PMID 23557933)
- Plant Extracts inhibits the reaction [Ethanol results in decreased expression of and affects the localization of OCLN protein] (PMID 28412402)
- [Plant Extracts co-treated with Resveratrol] results in increased expression of OCRL mRNA (PMID 23557933)
- [Plant Extracts co-treated with Resveratrol] results in decreased expression of OCSTAMP mRNA (PMID 23557933)
- [Plant Extracts co-treated with Resveratrol] results in increased expression of ODF2 mRNA (PMID 23557933)
- [Plant Extracts co-treated with Resveratrol] results in increased expression of ODR4 mRNA (PMID 23557933)
- [Plant Extracts co-treated with Resveratrol] results in increased expression of OFD1 mRNA (PMID 23557933)
- [Plant Extracts co-treated with Resveratrol] results in increased expression of OGA mRNA (PMID 23557933)
- [Plant Extracts co-treated with Resveratrol] results in increased expression of OGFOD1 mRNA (PMID 23557933)
- [Plant Extracts co-treated with Resveratrol] results in decreased expression of OIT3 mRNA (PMID 23557933)
- [Plant Extracts co-treated with Resveratrol] results in decreased expression of OLFM3 mRNA (PMID 23557933)
- [Plant Extracts co-treated with Resveratrol] results in decreased expression of OLFML3 mRNA (PMID 23557933)
- [Plant Extracts co-treated with Resveratrol] results in decreased expression of OLIG2 mRNA (PMID 23557933)
- [Plant Extracts co-treated with Resveratrol] results in decreased expression of OLIG3 mRNA (PMID 23557933)
- [Plant Extracts co-treated with Resveratrol] results in increased expression of OPA1 mRNA (PMID 23557933)
- [Plant Extracts co-treated with Resveratrol] results in decreased expression of OPLAH mRNA (PMID 23557933)
- [Plant Extracts co-treated with Resveratrol] results in decreased expression of OPN1MW2 mRNA (PMID 23557933)
- [Plant Extracts co-treated with Resveratrol] results in decreased expression of OPN1SW mRNA (PMID 23557933)
- [Plant Extracts co-treated with Resveratrol] results in decreased expression of OPN4 mRNA (PMID 23557933)
- [Plant Extracts co-treated with Resveratrol] results in decreased expression of OPN5 mRNA (PMID 23557933)
- [Plant Extracts co-treated with Resveratrol] results in decreased expression of OPRD1 mRNA (PMID 23557933)
- [Plant Extracts co-treated with Resveratrol] results in decreased expression of OPTC mRNA (PMID 23557933)
- [Plant Extracts co-treated with Resveratrol] results in decreased expression of OR10G2 mRNA (PMID 23557933)
- [Plant Extracts co-treated with Resveratrol] results in decreased expression of OR10G7 mRNA (PMID 23557933)
- [Plant Extracts co-treated with Resveratrol] results in decreased expression of OR10H2 mRNA (PMID 23557933)
- [Plant Extracts co-treated with Resveratrol] results in decreased expression of OR10H5 mRNA (PMID 23557933)
- [Plant Extracts co-treated with Resveratrol] results in decreased expression of OR10J3 mRNA (PMID 23557933)
- [Plant Extracts co-treated with Resveratrol] results in decreased expression of OR10K1 mRNA (PMID 23557933)
- [Plant Extracts co-treated with Resveratrol] results in decreased expression of OR10Z1 mRNA (PMID 23557933)
- [Plant Extracts co-treated with Resveratrol] results in decreased expression of OR11G2 mRNA (PMID 23557933)
- [Plant Extracts co-treated with Resveratrol] results in decreased expression of OR13J1 mRNA (PMID 23557933)
- [Plant Extracts co-treated with Resveratrol] results in decreased expression of OR1A2 mRNA (PMID 23557933)
- [Plant Extracts co-treated with Resveratrol] results in decreased expression of OR1D2 mRNA (PMID 23557933)
- [Plant Extracts co-treated with Resveratrol] results in decreased expression of OR1D4 mRNA (PMID 23557933)
- [Plant Extracts co-treated with Resveratrol] results in decreased expression of OR1F1 mRNA (PMID 23557933)
- [Plant Extracts co-treated with Resveratrol] results in decreased expression of OR1I1 mRNA (PMID 23557933)
- [Plant Extracts co-treated with Resveratrol] results in decreased expression of OR1K1 mRNA (PMID 23557933)
- [Plant Extracts co-treated with Resveratrol] results in decreased expression of OR2A2 mRNA (PMID 23557933)
- [Plant Extracts co-treated with Resveratrol] results in decreased expression of OR2B11 mRNA (PMID 23557933)
- [Plant Extracts co-treated with Resveratrol] results in decreased expression of OR2G6 mRNA (PMID 23557933)
- [Plant Extracts co-treated with Resveratrol] results in decreased expression of OR2H2 mRNA (PMID 23557933)
- [Plant Extracts co-treated with Resveratrol] results in decreased expression of OR2M1P mRNA (PMID 23557933)
- [Plant Extracts co-treated with Resveratrol] results in decreased expression of OR2S2 mRNA (PMID 23557933)
- [Plant Extracts co-treated with Resveratrol] results in decreased expression of OR2T11 mRNA (PMID 23557933)
- [Plant Extracts co-treated with Resveratrol] results in decreased expression of OR2T2 mRNA (PMID 23557933)
- [Plant Extracts co-treated with Resveratrol] results in decreased expression of OR2T3 mRNA (PMID 23557933)
- [Plant Extracts co-treated with Resveratrol] results in decreased expression of OR2T33 mRNA (PMID 23557933)
- [Plant Extracts co-treated with Resveratrol] results in decreased expression of OR2T34 mRNA (PMID 23557933)
- [Plant Extracts co-treated with Resveratrol] results in decreased expression of OR2T35 mRNA (PMID 23557933)
- [Plant Extracts co-treated with Resveratrol] results in decreased expression of OR2T6 mRNA (PMID 23557933)
- [Plant Extracts co-treated with Resveratrol] results in decreased expression of OR2Z1 mRNA (PMID 23557933)
- [Plant Extracts co-treated with Resveratrol] results in decreased expression of OR3A4P mRNA (PMID 23557933)
- [Plant Extracts co-treated with Resveratrol] results in decreased expression of OR4C3 mRNA (PMID 23557933)
- [Plant Extracts co-treated with Resveratrol] results in decreased expression of OR4D11 mRNA (PMID 23557933)
- [Plant Extracts co-treated with Resveratrol] results in decreased expression of OR4F15 mRNA (PMID 23557933)
- [Plant Extracts co-treated with Resveratrol] results in decreased expression of OR4K17 mRNA (PMID 23557933)
- [Plant Extracts co-treated with Resveratrol] results in decreased expression of OR51A7 mRNA (PMID 23557933)
- [Plant Extracts co-treated with Resveratrol] results in decreased expression of OR51E2 mRNA (PMID 23557933)
- [Plant Extracts co-treated with Resveratrol] results in decreased expression of OR51F2 mRNA (PMID 23557933)
- [Plant Extracts co-treated with Resveratrol] results in decreased expression of OR51G1 mRNA (PMID 23557933)
- [Plant Extracts co-treated with Resveratrol] results in decreased expression of OR51Q1 mRNA (PMID 23557933)
- [Plant Extracts co-treated with Resveratrol] results in decreased expression of OR51S1 mRNA (PMID 23557933)
- [Plant Extracts co-treated with Resveratrol] results in decreased expression of OR51V1 mRNA (PMID 23557933)
- [Plant Extracts co-treated with Resveratrol] results in decreased expression of OR52E4 mRNA (PMID 23557933)
- [Plant Extracts co-treated with Resveratrol] results in decreased expression of OR52I2 mRNA (PMID 23557933)
- [Plant Extracts co-treated with Resveratrol] results in decreased expression of OR52L1 mRNA (PMID 23557933)
- [Plant Extracts co-treated with Resveratrol] results in decreased expression of OR52N1 mRNA (PMID 23557933)
- [Plant Extracts co-treated with Resveratrol] results in decreased expression of OR52W1 mRNA (PMID 23557933)
- [Plant Extracts co-treated with Resveratrol] results in decreased expression of OR56A1 mRNA (PMID 23557933)
- [Plant Extracts co-treated with Resveratrol] results in decreased expression of OR5AR1 mRNA (PMID 23557933)
- [Plant Extracts co-treated with Resveratrol] results in decreased expression of OR5AU1 mRNA (PMID 23557933)
- [Plant Extracts co-treated with Resveratrol] results in decreased expression of OR5C1 mRNA (PMID 23557933)
- [Plant Extracts co-treated with Resveratrol] results in decreased expression of OR5H14 mRNA (PMID 23557933)
- [Plant Extracts co-treated with Resveratrol] results in decreased expression of OR5K2 mRNA (PMID 23557933)
- [Plant Extracts co-treated with Resveratrol] results in decreased expression of OR5L1 mRNA (PMID 23557933)
- [Plant Extracts co-treated with Resveratrol] results in decreased expression of OR5M10 mRNA (PMID 23557933)
- [Plant Extracts co-treated with Resveratrol] results in decreased expression of OR5M11 mRNA (PMID 23557933)
- [Plant Extracts co-treated with Resveratrol] results in decreased expression of OR5T2 mRNA (PMID 23557933)
- [Plant Extracts co-treated with Resveratrol] results in decreased expression of OR6C4 mRNA (PMID 23557933)
- [Plant Extracts co-treated with Resveratrol] results in decreased expression of OR6J1 mRNA (PMID 23557933)
- [Plant Extracts co-treated with Resveratrol] results in decreased expression of OR6K3 mRNA (PMID 23557933)
- [Plant Extracts co-treated with Resveratrol] results in decreased expression of OR6N1 mRNA (PMID 23557933)
- [Plant Extracts co-treated with Resveratrol] results in decreased expression of OR6Q1 mRNA (PMID 23557933)
- [Plant Extracts co-treated with Resveratrol] results in decreased expression of OR7E125P mRNA (PMID 23557933)
- [Plant Extracts co-treated with Resveratrol] results in decreased expression of OR7E19P mRNA (PMID 23557933)
- [Plant Extracts co-treated with Resveratrol] results in decreased expression of OR8B12 mRNA (PMID 23557933)
- [Plant Extracts co-treated with Resveratrol] results in decreased expression of OR8B8 mRNA (PMID 23557933)
- [Plant Extracts co-treated with Resveratrol] results in decreased expression of OR9G4 mRNA (PMID 23557933)
- [Plant Extracts co-treated with Resveratrol] results in decreased expression of ORAI1 mRNA (PMID 23557933)
- [Plant Extracts co-treated with Resveratrol] results in increased expression of ORC2 mRNA (PMID 23557933)
- [Plant Extracts co-treated with Resveratrol] results in increased expression of ORC4 mRNA (PMID 23557933)
- [Plant Extracts co-treated with Resveratrol] results in increased expression of ORC5 mRNA (PMID 23557933)
- [Plant Extracts co-treated with Resveratrol] results in increased expression of OSBPL11 mRNA (PMID 23557933)
- [Plant Extracts co-treated with Resveratrol] results in increased expression of OSGEP mRNA (PMID 23557933)
- [Plant Extracts co-treated with Aflatoxin B1 co-treated with aflatoxin B2 co-treated with aflatoxin G1 co-treated with aflatoxin G2] results in decreased expression of OSGIN1 mRNA (PMID 31904472)
- [Plant Extracts co-treated with beauvericin] results in increased expression of OSGIN1 mRNA (PMID 34015425)
- [Plant Extracts co-treated with ochratoxin A] results in increased expression of OSGIN1 mRNA (PMID 34015425)
- [Plant Extracts co-treated with Resveratrol] results in decreased expression of OSMR mRNA (PMID 23557933)
- [Plant Extracts co-treated with Resveratrol] results in decreased expression of OSR1 mRNA (PMID 23557933)
- [Plant Extracts co-treated with Resveratrol] results in decreased expression of OTOG mRNA (PMID 23557933)
- [Plant Extracts co-treated with Resveratrol] results in decreased expression of OTOL1 mRNA (PMID 23557933)
- [Plant Extracts co-treated with Resveratrol] results in decreased expression of OTOP1 mRNA (PMID 23557933)
- [Plant Extracts co-treated with Resveratrol] results in decreased expression of OTOP2 mRNA (PMID 23557933)
- [Plant Extracts co-treated with Resveratrol] results in decreased expression of OTP mRNA (PMID 23557933)
